L-histidine biosynthesis in Ignicoccus hospitalis (strain KIN4/I / DSM 18386 / JCM 14125)

Class: Amino-acid biosynthesis

Sub-pathway: L-histidine from 5-phospho-alpha-D-ribose 1-diphosphate
Step 1 of 9: ATP phosphoribosyltransferase, gene hisG (Igni_0754), UniProt A8AAI4, EC 2.4.2.17
  1-(5-phospho-beta-D-ribosyl)-ATP + diphosphate = 5-phospho-alpha-D-ribose 1-diphosphate + ATP [RHEA:18473]
  Cofactors: Mg(2+)
  Regulation: Feedback inhibited by histidine.
  Location: Cytoplasm
  Function: Catalyzes the condensation of ATP and 5-phosphoribose 1-diphosphate to form N'-(5'-phosphoribosyl)-ATP (PR-ATP). Has a crucial role in the pathway because the rate of histidine biosynthesis seems to be controlled primarily by regulation of HisG enzymatic activity.
  Evidence for the pathway: by sequence model
Step 2 of 9: Phosphoribosyl-ATP pyrophosphatase, gene hisE (Igni_0029), UniProt A8A8G1, EC 3.6.1.31
  1-(5-phospho-beta-D-ribosyl)-ATP + H2O = 1-(5-phospho-beta-D-ribosyl)-5'-AMP + diphosphate + H(+) [RHEA:22828]
  Location: Cytoplasm
  Evidence for the pathway: by sequence model
Step 3 of 9: Phosphoribosyl-AMP cyclohydrolase, gene hisI (Igni_0562), UniProt A8A9Z2, EC 3.5.4.19
  1-(5-phospho-beta-D-ribosyl)-5'-AMP + H2O = 1-(5-phospho-beta-D-ribosyl)-5-[(5-phospho-beta-D-ribosylamino)methylideneamino]imidazole-4-carboxamide [RHEA:20049]
  Cofactors: Mg(2+), Zn(2+)
  Location: Cytoplasm
  Evidence for the pathway: by sequence model
Step 5 of 9: Imidazole glycerol phosphate synthase subunit HisF, gene hisF (Igni_0773), UniProt A8AAK3, EC 4.3.2.10
  5-[(5-phospho-1-deoxy-D-ribulos-1-ylimino)methylamino]-1-(5-phospho-beta-D-ribosyl)imidazole-4-carboxamide + L-glutamine = D-erythro-1-(imidazol-4-yl)glycerol 3-phosphate + 5-amino-1-(5-phospho-beta-D-ribosyl)imidazole-4-carboxamide + L-glutamate + H(+) [RHEA:24793]
  Location: Cytoplasm
  Function: IGPS catalyzes the conversion of PRFAR and glutamine to IGP, AICAR and glutamate. The HisF subunit catalyzes the cyclization activity that produces IGP and AICAR from PRFAR using the ammonia provided by the HisH subunit.
  Evidence for the pathway: by sequence model
